# FCGR3B
Organism: Homo sapiens
Protein name: Low affinity immunoglobulin gamma Fc region receptor III-B

Ligands in cell-cell communication lists:
1. IGHG1+IGLC1: listed by Cellinker (via LIANA), ICELLNET (via LIANA), ICELLNET v2, LIANA consensus; Innate immune; PMID 10917521
2. IL6 (Interleukin-6): listed by Cellinker (via LIANA), LIANA consensus
3. CRP (C-reactive protein): listed by ConnectomeDB2025; PMID 33790888
4. IGHG1 (Immunoglobulin heavy constant gamma 1): listed by ConnectomeDB2025; PMID 10917521, 19018092